# NEDD4L (NEDD4 like E3 ubiquitin protein ligase)

Organism: Homo sapiens
Source: UbiBrowser, known E3 ligase substrates

E3 family: HECT

Substrates (58):
- ABCC1 (ATP binding cassette subfamily C member 1 (ABCC1 blood group)): Further, TRIM2 and NEDD4L were predicted as E3 ligases to regulate ubiquitination of vimentin and MRP1, respectively; PMID 32140187
- AKT1 (AKT serine/threonine kinase 1): Moreover, RSP5 mediated K63-linked ubiquitination of Akt instead of K48-linked ubiquitination.; PMID 32322280
- AMOT (angiomotin): PMID 22385262
- APBB1 (amyloid beta precursor protein binding family B member 1): PMID 22199232
- BEST1 (bestrophin 1): The E3 ubiquitin ligase, NEDD4L (NEDD4-2) regulates bestrophin-1 (BEST1) by ubiquitin-dependent proteolysis; PMID 31036321
- BRAT1 (BRCA1 associated ATM activator 1): PMID 22199232
- CLCN5 (Cl-/H+ antiporter 5): Ubiquitinated by NEDD4L in the presence of albumin; which promotes endocytosis and proteasomal degradation
- CRTC3 (CREB regulated transcription coactivator 3): NEDD4L limits cAMP signaling through ubiquitination of CREB-regulated transcription coactivator 3.; PMID 29505301
- DVL2 (dishevelled segment polarity protein 2): PMID 31867777
- EIF2AK4 (eukaryotic translation initiation factor 2 alpha kinase 4): PMID 25589675
- F2R (coagulation factor II thrombin receptor): Activated PAR1 K63-linked ubiquitination is mediated by the NEDD4-2 E3 ubiquitin ligase and initiated recruitment of transforming growth factor-β–activated protein kinase-1 binding protein-2 (TAB2).; PMID 26391660
- HGS (hepatocyte growth factor-regulated tyrosine kinase substrate): PMID 20675381
- IL6ST (interleukin 6 cytokine family signal transducer): Mechanistically, NEDD4L directly interacts with GP130 and mediates its Lys-27-linked ubiquitination and proteasomal degradation; PMID 33769697
- KCNA3 (potassium voltage-gated channel subfamily A member 3): PMID 22199232
- KCNH2 (potassium voltage-gated channel subfamily H member 2): PMID 21463633
- LGR4 (leucine rich repeat containing G protein-coupled receptor 4): PMID 31867777
- LGR5 (leucine rich repeat containing G protein-coupled receptor 5): PMID 31867777
- NDFIP2 (Nedd4 family interacting protein 2): Ubiquitination of N4WBP5A is enhanced by Nedd4 and Nedd4-2 expression; PMID 15252135
- NEDD4L (NEDD4 like E3 ubiquitin protein ligase): ENaC ubiquitination, in turn, appears to promote Nedd4-2 self-ubiquitination; PMID 18498246
- NF2 (NF2, moesin-ezrin-radixin like (MERLIN) tumor suppressor): Merlin ubiquitination is mediated by the E3 ubiquitin ligase, NEDD4L, which requires a scaffold protein, AMOTL1, to approach Merlin.; PMID 33058421
- NTRK1 (neurotrophic receptor tyrosine kinase 1): The binding of Nedd4-2 to TrkA through a PPXY motif leads to the ubiquitination and downregulation of TrkA; PMID 16701206
- NTRK2 (neurotrophic receptor tyrosine kinase 2): PMID 16701206
- OCLN (occludin): PMID 20504882
- OGG1 (8-oxoguanine DNA glycosylase): The E3 Ubiquitin Ligase NEDD4L Targets OGG1 for Ubiquitylation and Modulates the Cellular DNA Damage Response; PMID 33282879
- ORAI1 (ORAI calcium release-activated calcium modulator 1): PMID 22682960
- PFKP (phosphofructokinase, platelet): NEDD4L upregulation elicited by KLF3 deficiency in VSMCs increases the ubiquitination and degradation of PFKP by NEDD4L;; PMID 32679544
- PSPC1 (paraspeckle component 1): PMID 22199232
- RCAN1 (regulator of calcineurin 1): PMID 22426484
- RHOB (ras homolog family member B): PMID 26949039
- SCN10A (sodium voltage-gated channel alpha subunit 10): Ubiquitinated by NEDD4L; which promotes its endocytosis (By similarity)
- SCN2A (sodium voltage-gated channel alpha subunit 2): May be ubiquitinated by NEDD4L; which would promote its endocytosis (By similarity)
- SCN3A (sodium voltage-gated channel alpha subunit 3): May be ubiquitinated by NEDD4L; which would promote its endocytosis
- SCN5A (sodium voltage-gated channel alpha subunit 5): Ubiquitinated by NEDD4L; which promotes its endocytosis
- SCN8A (sodium voltage-gated channel alpha subunit 8): May be ubiquitinated by NEDD4L; which would promote its endocytosis (By similarity)
- SCN9A (sodium voltage-gated channel alpha subunit 9): Ubiquitinated by NEDD4L; which may promote its endocytosis
- SCNN1A (sodium channel epithelial 1 subunit alpha): Nedd4-2 reduces the half-life of ENaC subunits and enhances the ubiquitination of alpha, beta, and gammaENaC subunits when expressed alone or together suggesting that each subunit is a target for Nedd4-2-mediated ubiquitination; PMID 18322022
- SCNN1B (sodium channel epithelial 1 subunit beta): PMID 17502380
- SCNN1G (sodium channel epithelial 1 subunit gamma): Both beta- and gamma-ENaC participate in negative regulation by interacting with Nedd4-2, an E3 ubiquitin-ligase; PMID 14556380
- SFTPC (surfactant protein C): PMID 19423771
- SGK1 (serum/glucocorticoid regulated kinase 1): A main mechanism by which Sgk1 exerts this de-repression is the phosphorylation of the ubiquitin ligase Nedd4-2 that is thereby prevented from ubiquitylating ENaC; PMID 18094676
- SLC11A2 (solute carrier family 11 member 2): We identify Nedd4-2 as an E3 ligase recruited by Ndfip1 for the ubiquitination of DMT1 within human neurons; PMID 19706893
- SLC1A3 (solute carrier family 1 member 3): PMID 22199232
- SLC22A8 (solute carrier family 22 member 8): In the current study, we showed that treatment of hOAT3-expressing cells with AG490 resulted in an enhanced hOAT3 ubiquitination and degradation, which was accompanied by a strengthened association of Nedd4-2 with hOAT3 and a reduction in Nedd4-2 phosphorylation; PMID 29487013
- SLC38A2 (solute carrier family 38 member 2): PMID 17003038
- SLC6A3 (solute carrier family 6 member 3): Moreover, a fragment of the Nedd4-2 molecule containing WW3, WW4, and HECT domains was sufficient for fully potentiating PKC-dependent ubiquitination of DAT; PMID 20051513
- SMAD2 (SMAD family member 2): Through its WW domain, Nedd4L specifically recognizes a TGF-beta-induced phosphoThr-ProTyr motif in the linker region, resulting in Smad2/3 polyubiquitination and degradation; PMID 19917253
- SMAD3 (SMAD family member 3): PMID 19917253
- SPHK2 (sphingosine kinase 2): Ubiquitination of SphK2 mediated by NEDD4L overexpression suppressed glioma cell viability and invasion but promoted glioma apoptosis; PMID 34305532
- STK35 (serine/threonine kinase 35): STK35 Is Ubiquitinated by NEDD4L and Promotes Glycolysis and Inhibits Apoptosis Through Regulating the AKT Signaling Pathway, Influencing Chemoresistance of Colorectal Cancer; PMID 33117809
- TGFBR1 (transforming growth factor beta receptor 1): Alternatively, I-Smads elicit degradation of the TGF-beta receptor by recruiting the WW and HECT domain E3 ligases, Smurfs, WWP1, or NEDD4-2; PMID 15817471
- TGFBR2 (transforming growth factor beta receptor 2): PMID 15817471
- TNK2 (tyrosine kinase non receptor 2): 103, 9796-9801 ), our result suggest that EGF receptor-mediated ACK1 activation allows Nedd4-2 to drive kinase degradation; PMID 19144635
- TP53 (tumor protein p53): We demonstrated that p53 degradation occurred not only via Mdm2, but also via another unexpected E3 ubiquitin ligase, Nedd4-2; PMID 29323264
- TP63 (tumor protein p63): PMID 16908849
- TRAF3 (TNF receptor associated factor 3): E3 ligase Nedd4l promotes antiviral innate immunity by catalyzing K29-linked cysteine ubiquitination of TRAF3; PMID 33608556
- TRPV6 (transient receptor potential cation channel subfamily V member 6): PMID 20843805
- TSG101 (tumor susceptibility 101): NEDD4L stimulation also required TSG101 and resulted in ubiquitylation of several ESCRT-I subunits, including TSG101; PMID 18321968
- TTYH2 (tweety family member 2): We have also shown that Nedd4-2-mediated ubiquitination of TTYH2 is a critical regulator of cell surface and total cellular levels of this protein; PMID 18577513
